sorting nexin-22/24
KEGG ortholog K17941
Symbol: SNX22_24

Functional classification
* KEGG Orthology (KO) > Brite Hierarchies > Protein families: signaling and cellular processes > Domain-containing proteins not elsewhere classified
* Domain-containing proteins not elsewhere classified > Phox homology (PX) domain-containing proteins > Sorting nexins

Genes in model organisms
* Homo sapiens (human): SNX24, SNX22
* Mus musculus (house mouse): Snx22, Snx24
* Rattus norvegicus (rat): Snx22, Snx24
* Danio rerio (zebrafish): snx22, snx24

Cross-references
* COG: COG5391

References
* Song J et al. Solution structure of human sorting nexin 22. Protein Sci 16:807-14 (2007) PMID:17400918
* Lin YJ et al. Sorting nexin 24 genetic variation associates with coronary artery aneurysm severity in Kawasaki disease patients. Cell Biosci 3:44 (2013) PMID:24268062
